Ortholog: factor associated with metabolism and energy
KEGG ortholog K29058
Symbol: FAME, CCDC198

Genes in model organisms:
* Rattus norvegicus (rat): Ccdc198
